A biochemical reaction

## Equation
N3-Fumaroyl-L-2,3-diaminopropanoate + L-Glutamine + ATP + H2O <=> 3-{[(2E)-4-Amino-4-oxobut-2-enoyl]amino}-L-alanine + L-Glutamate + AMP + Diphosphate

## Compounds
H2O (C00001, H2O)
ATP (C00002, C10H16N5O13P3)
Diphosphate (C00013, H4P2O7)
AMP (C00020, C10H14N5O7P)
L-Glutamate (C00025, C5H9NO4)
L-Glutamine (C00064, C5H10N2O3)
N3-Fumaroyl-L-2,3-diaminopropanoate (C20961, C7H10N2O5)
3-{[(2E)-4-Amino-4-oxobut-2-enoyl]amino}-L-alanine (C20966, C7H11N3O4)

## Substrate-product pairs
N3-Fumaroyl-L-2,3-diaminopropanoate / 3-{[(2E)-4-Amino-4-oxobut-2-enoyl]amino}-L-alanine (RC00950)

## Pathways
Biosynthesis of various antibiotics (map00998)
Metabolic pathways (map01100)
Biosynthesis of secondary metabolites (map01110)

## Modules
Dapdiamides biosynthesis, L-2,3-diaminopropanoate => dapdiamide A/B/C (M00904)

The reaction described above: N3-fumaroyl-L-2,3-diaminopropanoate:L-glutamine amido-ligase (AMP-forming)
KEGG reaction R12352

## Enzymes
(EC 6.3.5.-)

## Orthologs
N-3-fumaroyl-(S)-2,3-diaminopropanoate amidotransferase (ddaH, K01957)

## Comment
proposed pathway
not yet characterized sufficiently

## References
Hollenhorst MA et al. The ATP-dependent amide ligases DdaG and DdaF assemble the fumaramoyl-dipeptide scaffold of the dapdiamide antibiotics. Biochemistry 48:10467-72 (2009) PMID:19807062
